Category: Q Fever
Organism: Homo sapiens
Source: DisGeNet, disease

Members (5):
1. DHCR24, FLOT1, HMGCR, LDLR, LSS